# beta-PC-M6 + Oxygen + NADPH + H+ <=> 13-Desoxypaxilline + NADP+ + 2 H2O
KEGG reaction R10358

Equation:
beta-PC-M6 + Oxygen + NADPH + H+ <=> 13-Desoxypaxilline + NADP+ + 2 H2O

Compounds:
- H2O (C00001, H2O)
- NADPH (C00005, C21H30N7O17P3)
- NADP+ (C00006, C21H29N7O17P3)
- Oxygen (C00007, O2)
- H+ (C00080, H)
- 13-Desoxypaxilline (C20531, C27H33NO3)
- beta-PC-M6 (C20535, C27H35NO3)

Substrate-product pairs:
- NADPH / NADP+ (RC00001)
- 13-Desoxypaxilline / beta-PC-M6 (RC00206)

Pathways:
- Indole diterpene alkaloid biosynthesis (map00403)
- Biosynthesis of secondary metabolites (map01110)

Enzymes:
- (EC 1.14.13.-)

Orthologs:
- cytochrome P450 monooxygenase (PAXP, ATMP, K18388)

Comment:
- multifunctional cytochrome P450 monooxygenase, PaxP, AtmP
